IFNAR1/2 (Interferon receptors type 1 and 2)
Signalling relations curated in SPIKE. Organism: Homo sapiens.
Binding and activation of the receptor stimulates Janus protein kinases, which in turn phosphorylate several proteins, including STAT1 and STAT2. 

Family with members: IFNAR1, IFNAR2